TPP regulon
Bacillus pumilus SAFR-032, RegPrecise 3

Biological process: Thiamine biosynthesis
Effector: Thiamine pyrophosphate
Regulator family: RF00059
Regulog: TPP - Bacillales
Regulator type: RNA regulatory element
Size: 13 genes in 4 operons
Method: comparative genomics reconstruction; positions are relative to the first gene's start codon

Regulated operons:
Operon thiT
  Element: ATAACCGCAGGGGGA... at -199 (score 59.3)
  thiT (BPUM_2725): Substrate-specific component ThiT of thiamin ECF transporter
Operon thiC
  Element: TAAATGTGACTAGGG... at -238 (score 80.1)
  thiC (BPUM_2421): Thiamin biosynthesis protein ThiC
Operon tenA-tenI-thiO-thiS-thiG-thiF-thiD
  Element: TGATCCACTAGGGGA... at -187 (score 84.3)
  tenA (BPUM_1094): 4-amino-5-aminomethyl-2-methylpyrimidine hydrolase TenA
  tenI (BPUM_1095): Thiamin-phosphate pyrophosphorylase (EC 2.5.1.3)
  thiO (BPUM_1096): Glycine oxidase ThiO (EC 1.4.3.19)
  thiS (BPUM_1097): Sulfur carrier protein ThiS
  thiG (BPUM_1098): Thiazole synthase ThiG
  thiF (BPUM_1099): Sulfur carrier protein adenylyltransferase ThiF
  thiD (BPUM_1100): Phosphomethylpyrimidine kinase (EC 2.7.4.7)
Operon tenA-ykoE-ykoD-ykoC
  Element: AAAAGTCCACTAGGG... at -192 (score 80.4)
  tenA (BPUM_3574): 4-amino-5-aminomethyl-2-methylpyrimidine hydrolase TenA
  ykoE (BPUM_3573): Substrate-specific component YkoE of thiamin-regulated ECF transporter for HydroxyMethylPyrimidine
  ykoD (BPUM_3572): Duplicated ATPase component YkoD of energizing module of thiamin-regulated ECF transporter for HydroxyMethylPyrimidine
  ykoC (BPUM_3571): Transmembrane component YkoC of energizing module of thiamin-regulated ECF transporter for HydroxyMethylPyrimidine
